drospirenone
Rattus norvegicus, Comparative Toxicogenomics Database, MeSH C035144

Drospirenone binds to protein:
- Nr3c2 (PMID 14667981)
